A KEGG ortholog group

Reactions catalysed:
- (E)-Cinnamoyl-CoA + Phenyllactate <=> trans-Cinnamate + (R)-Phenyllactyl-CoA (R07796)

Pathways:
- Tropane, piperidine and pyridine alkaloid biosynthesis (map00960)
- Biosynthesis of secondary metabolites (map01110)

Functional classification:
- Enzymes > 2. Transferases > 2.8  Transferring sulfur-containing groups > 2.8.3  CoA-transferases > 2.8.3.17  3-(aryl)acryloyl-CoA:(R)-3-(aryl)lactate CoA-transferase

This ortholog is cinnamoyl-CoA:phenyllactate CoA-transferase.
KEGG ortholog K13607
Symbol: fldA
EC: 2.8.3.17

Cross-references:
- COG: COG1804
- GO: 0043785

References:
- Dickert S et al. The involvement of coenzyme A esters in the dehydration of (R)-phenyllactate to (E)-cinnamate by Clostridium sporogenes. Eur J Biochem 267:3874-84 (2000) doi:10.1046/j.1432-1327.2000.01427.x
